MiRNA-Mediated Regulation of Ferroptosis in Epilepsy
miRNA-Mediated Regulation of Ferroptosis in Neurological Disorders: Mechanisms and Therapeutic Implications. Chenyu Wang, et al. Int J Mol Sci. 2026 May;27(9). PMC13163336, F3

Mechanisms of miRNA-Mediated Regulation of Ferroptosis in Epilepsy. In epileptic models, decreased miR-211-5p is associated with increased P2X7 receptor (P2RX7) expression, extracellular signal-regulated kinase (ERK) activation, reduced GPX4, and enhanced ferroptotic vulnerability. Increased miR-34a-5p promotes ferroptosis by repressing sirtuin 1 (SIRT1) and modulating Wnt/β-catenin signaling. Glycyrrhizic acid exerts anti-ferroptotic effects through the miR-194-5p/prostaglandin-endoperoxide synthase 2 (PTGS2) axis. In addition, decreased LIN28 is associated with increased miR-142-5p and reduced glutathione peroxidase activity and GPX4 expression, whereas long non-coding RNA (lncRNA) FTX suppresses miR-142-5p, thereby alleviating ferroptotic injury through the GA-binding protein transcription factor subunit beta 1 (GABPB1)-associated pathway. Collectively, these regulatory interactions support a mechanistic link between miRNA-centered networks and ferroptosis-related neuronal injury in epilepsy. Arrows indicate positive regulation or increase, whereas blunt-ended lines indicate inhibition or decrease. Created in BioRender. Wang, C. (2026) https://BioRender.com/4f3axqa, accessed on 25 April 2026

Possible Homo sapiens genes, matched automatically to the figure's text: GPX4, P2RX7, SIRT1, CTNNB1, SLC7A11, PTGS2, GABPB1, FTX
